Organism: Homo sapiens

Complexes listed under this subunit:
- [this subunit] x2 [PDB; PDB:8esf, PDB:3p0c]

Subunit: NISCH